# Transferred to 5.6.1.5
EC 3.6.4.8
Class: Hydrolases > Acting on acid anhydrides > Acting on acid anhydrides to facilitate cellular and subcellular movement

## Comment
Transferred entry: proteasome ATPase. Now EC 5.6.1.5, proteasome ATPase

## History
EC 3.6.4.8 created 2000, deleted 2018
